Protein: cdc7
Species: Schizosaccharomyces pombe
Database: Gene Ontology annotations (PomBase)
Regulator gene: SPBC21.06c, serine/threonine protein kinase SIN pathway Cdc7

Targets (1):
- cdc11 (SPCC1739.11c), SIN component scaffold protein cdc11: target of protein serine/threonine kinase activity, experiment, during or as part of mitotic anaphase B, septation initiation signaling, PMID 12546793
